1,2-Didecanoylglycerol
KEGG compound C03199
Also called: 1,2-Didecanoyl-sn-glycerol

Properties
- Formula: C23H44O5
- Exact mass: 400.3189
- Mol weight: 400.5925

Classification
- Lipids > GL  Glycerolipids > GL02 Diradylglycerols > GL0201 Diacylglycerols

Cross-references
- PubChem: 6076
- ChEBI: 18155
- PDB-CCD: DDR[PDBj]
- 3DMET: B04883
- NIKKAJI: J161.395B
